TERF2IP: pathway-derived functional interactions
Reactome functional interaction network. Organism: Homo sapiens.

TERF2IP acts on [catalysis, same complex, shared input] PCNA.
TERF2IP acts on and is acted on by [activation, catalysis, same complex, shared input] CTC1, STN1, TEN1.
TERF2IP inhibits (-) [inhibition] POLR2A, POLR2B, POLR2C, POLR2D, POLR2E, POLR2F, POLR2G, POLR2H, POLR2I, POLR2J, POLR2K, POLR2L.
TERF2IP is acted on by [activation, catalysis] ANKRD28, PPP6C, PPP6R3, WRN.
TERF2IP is acted on by [activation, same complex, shared input] ATRX, DAXX.
TERF2IP is acted on by [catalysis] BLM, FEN1, LIG1, PIF1.
TERF2IP is functionally linked, without direction, to [catalysis, inhibition] CDK2.
TERF2IP is functionally linked, without direction, to [same complex, shared input] ACD, DKC1, DNA2, GAR1, H3-3A, H3-4, H4C1, LMNA, LMNB1, MRE11, NBN, NEIL3, NHP2, NOP10, POLA1, POLA2, POLD1, POLD2, POLD3, POLD4, POT1, PRIM1, PRIM2, RAD21, RAD50, REC8, RFC1, RFC2, RFC3, RFC4, RFC5, RPA1, RPA2, RPA3, RTEL1, SMC1A, SMC1B, SMC3, STAG1, STAG2, STAG3, SUN1, SUN2, SYCP2, SYCP3, SYNE1, SYNE2, TERF1, TERF2, TERT, TINF2, WRAP53.